Pentose and glucuronate interconversion in Salmonella paratyphi A (strain AKU_12601)

Class: Carbohydrate metabolism

Member: Uronate isomerase, gene uxaC (SSPA2803), UniProt B5BFV0, EC 5.3.1.12
  D-glucuronate = D-fructuronate [RHEA:13049]
  aldehydo-D-galacturonate = keto-D-tagaturonate [RHEA:27702]
  Evidence for the pathway: by sequence model
Member: Mannonate dehydratase, gene uxuA (SSPA2801), UniProt B5BFU8, EC 4.2.1.8
  D-mannonate = 2-dehydro-3-deoxy-D-gluconate + H2O [RHEA:20097]
  Cofactors: Fe(2+), Mn(2+)
  Function: Catalyzes the dehydration of D-mannonate.
  Evidence for the pathway: by sequence model
